Pathway figure: Unraveling Core Functional Microbiota in Traditional Solid-State Fermentation by High-Throughput Amplicons and Metatranscriptomics Sequencing.
Paper: Unraveling Core Functional Microbiota in Traditional Solid-State Fermentation by High-Throughput Amplicons and Metatranscriptomics Sequencing. Zhewei Song, et al. Front Microbiol. 2017;8:1294. PMC5509801, FIGURE 4

Caption: Relative abundance of KEGG expression genes in pyruvate metabolism related to genera Pichia, Schizosaccharomyces, Saccharomyces, Zygosaccharomyces, and Lactobacillus in different stages (Stage I: samples from days 5 to 15 and Stage II: samples from days 20 to 30 (n = 6). Color depth represented the proportion of total reads mapping to KEGG metabolic pathway in all KEGG annotated reads.
